Farnesyl diphosphate biosynthesis in African swine fever virus (isolate Warthog/Namibia/Wart80/1980) (ASFV)

Class: Isoprenoid biosynthesis

Sub-pathway: farnesyl diphosphate from geranyl diphosphate and isopentenyl diphosphate
Step 1 of 1: Trans-prenyltransferase, gene War-084, UniProt P0C9E1, EC 2.5.1.-, 2.5.1.1, 2.5.1.29, 2.5.1.10
  isopentenyl diphosphate + dimethylallyl diphosphate = (2E)-geranyl diphosphate + diphosphate [RHEA:22408]
  isopentenyl diphosphate + (2E)-geranyl diphosphate = (2E,6E)-farnesyl diphosphate + diphosphate [RHEA:19361]
  isopentenyl diphosphate + (2E,6E)-farnesyl diphosphate = (2E,6E,10E)-geranylgeranyl diphosphate + diphosphate [RHEA:17653]
  isopentenyl diphosphate + (2E,6E,10E)-geranylgeranyl diphosphate = (2E,6E,10E,14E)-geranylfarnesyl diphosphate + diphosphate [RHEA:25694]
  Cofactors: Mg(2+)
  Location: Host endoplasmic reticulum. Host membrane; Single-pass membrane protein
